Regulation of the CYP7A1 gene
Up to date on cholesterol 7 alpha-hydroxylase (CYP7A1) in bile acid synthesis. John Y.L. Chiang, et al. Liver Res. ;4(2):47-63. PMC8291349, F4

The CYP7A1 gene proximal promoter contains BARE, which binds the nuclear receptors shown. Three mechanisms for bile acid regulation of CYP7A1 gene transcription are illustrated here. The CYP7A1 promoter contains two bile acid responsive elements, BARE-I and BARE-II, which contains a direct repeat with 4 bases spacing (DR4) and 1 base spacing (DR1) motif, respectively. Nucleotide sequences shown are rat Cyp7a1 gene. Mechanisms 1 and 2 are FXR-dependent and mechanism 3 depicts an FXR-independent cell signaling pathway. Mechanism i: Bile acid activation of FXR induces the repressor SHP to inhibit HNF4α and LRH-1-mediated transcriptional activation of CYP7A1. The SHP-mediated mechanisms may also inhibit PXR/RXRα (BARE-II), COUP-TFII/RXRα (BARE-I and BARE-II), LXR/RXRα (BARE-I) and PPARa/RXRα (BARE-II) binding to the CYP7A1 promoter to suppress CYP7A1 gene transcription. FXR also induces MAFG to inhibit CYP7A1. PXR, VDR and PPARa inhibit CYP7A1 gene transcription via competition for HNF4α binding to the BARE-II on the CYP7A1 gene promoter. Mechanism ii: Bile acid activation of intestinal FXR induces FGF19, which is transported from the intestine to the liver and activates the FGFR4/β-Klotho complex to phosphorylate and activate JNK1/2 and ERK1/2 signaling pathways. Phosphorylation of HNF4α inhibits its dimerization and binding to the CYP7A1 gene, resulting in reduced CYP7A1 gene transcription. Phosphorylation of PGC-1α, a co-activator of PPARα, and other nuclear receptors also inhibit trans-activation of the CYP7A1 gene. Mechanism iii: Taurodeoxycholic acid (TDCA)/CDCA activates macrophages and induces the release of inflammatory cytokines including TNFα and IL-1β, which cross the sinusoidal membrane to activate protein kinase C (PKC) and JNK signaling pathways to inhibit CYP7A1 gene transcription. Epigenetic regulation: Histone acetylases (HATs), such as CBP/P300 and histone deacetylases (HDACs) such as sirtuin 1 (SIRT1), regulate FXR, SHP and CYP7A1/CYP8B1 by epigenetic mechanisms. The methytransferase G9a is recruited by SHP and Prox-1 to inhibit CYP7A1 by histone methylation. Abbreviations: CYP7A1, cholesterol 7 alpha-hydroxylase; BARE, bile acid response elements; HNF4α, hepatocyte nuclear factor 4 alpha; FXR, farnesoid X receptor; FGFR4, fibroblast growth factor receptor 4; CDCA, chenodeoxycholic acid; JNK, c-Jun N-terminal kinase; SHP, small heterodimer partner; LRH-1, liver-related homologue-1; PXR, pregnane X receptor; VDR, vitamin D receptor; PPAR, peroxisome proliferator-activated receptor.

Text mining of the figure suggests these Homo sapiens genes: MAFG, TNF, IL1B, RXRA, VDR, HNF4A, HGF, FGF19, FGFR4, PROX1, SIRT1, CYP7A1, DR1
Text mining of the figure suggests these Mus musculus genes: Mafg, wh, Tnf, Rxra, Vdr, Hnf4a, Hgf, Fgfr4, Prox1, Sirt1, Cyp7a1, Dr1
